validamine 7-phosphate (cpd33007) in ModelSEED biochemistry

formula C7H15NO7P, charge -1, mass 256.172; SMILES [NH3+][C@H]1C[C@H](COP(=O)([O-])[O-])[C@@H](O)[C@H](O)[C@H]1O; InChIKey WTRFKFAOQHUCRP-UOYQFSTFSA-M

Synonyms: [(1R,2R,3S,4S,5S)-5-azaniumyl-2,3,4-trihydroxycyclohexyl]methyl phosphate

MetaCyc CPD-18788; ChEBI 111503

Formed in:
- L-Glutamate + validone-7-phosphate <=> 2-Oxoglutarate + validamine 7-phosphate (rxn45255, EC 2.6.1.M1)
Consumed in:
- validamine 7-phosphate + GDP-valienol <=> GDP + H+ + validoxylamine A 7'-phosphate (rxn46543, EC 2.5.1.135)